EC 3.1.3.47: [hydroxymethylglutaryl-CoA reductase (NADPH)]-phosphatase (BRENDA)

Sitges M.; Gil G.; Hegardt G. Partial purification from rat liver microsomes of three native protein phosphatases with activity towards HMG-CoA reductase (1984), J. Lipid Res., 25, 497-506.
Organisms: Rattus norvegicus
Natural substrates and products: [hydroxymethylglutaryl-CoA reductase (NADPH)] phosphate + H2O -> ?
Substrates and products: [hydroxymethylglutaryl-CoA reductase (NADPH)] phosphate + H2O -> [hydroxymethylglutaryl-CoA reductase (NADPH)] + phosphate
Inhibitors (-): diphosphate; ethanol; fluoride; phosphate
Specific activity: 575 µmol/min/mg (purification 55fold, for microsomal isoenzyme IM); 1030 µmol/min/mg (purification 98fold, for microsomal isoenzyme IIM); 1375 µmol/min/mg (purification 130fold, for microsomal isoenzyme Ex)
Localisation: cytosol; microsome
Source tissue: liver
Molecular weight: 75000 Da (microsomal isoenzyme IM, gel chromatography); 90000 Da (microsomal isoenzyme Ex, gel chromatography); 180000 Da (microsomal isoenzyme IIM, gel chromatography)
pH optimum: 6 (for microsomal isoenzymes IM and IIM, with [hydroxymethylglutaryl-CoA reductase]-phosphate as substrate); 6.5 (for microsomal isoenzyme Ex, with [hydroxymethylglutaryl-CoA reductase]-phosphate as substrate)
Storage: -40°C, several months, no measurable loss of activity
Purification: liver

Hegardt G.; Gil G.; Calvet E. Inactivation of rat liver HMG-CoA reductase phosphatases by polycarboxylic acids (1983), J. Lipid Res., 24, 821-830.
Organisms: Rattus norvegicus
Natural substrates and products: [hydroxymethylglutaryl-CoA reductase (NADPH)] phosphate + H2O -> ?
Substrates and products: glycogen synthase phosphate + H2O -> glycogen synthase + phosphate; phosphorylase a phosphate + H2O -> phosphorylase a + phosphate; [hydroxymethylglutaryl-CoA reductase (NADPH)] phosphate + H2O -> [hydroxymethylglutaryl-CoA reductase (NADPH)] + phosphate
Metals and ions: Mg2+ (activation, inactivation by chelators of divalent cations, metal bound at the catalytic site); Mn2+ (activation, inactivation by chelators of divalent cations, metal bound at the catalytic site)
Inhibitors (-): 3-hydroxy-3-methylglutarate; citrate; diphosphate; Maleate; malonate; oxalate; phosphate
Specific activity: 310-315 µmol/min/mg (no comments on grade of purification, native cytosolic isoenzyme Ia); 670-710 µmol/min/mg (no comments on grade of purification, native cytosolic isoenzyme IIa); 21480 µmol/min/mg (purification 4500fold, catalytic subunit of ~35000 Da after ethanol treatment)
Source tissue: liver
Molecular weight: 310000 Da (cytosolic isoenzyme IIa, gel chromatography); 480000 Da (cytosolic isoenzyme Ia, gel chromatography)
Purification: liver

Brown W.E.; Rodwell V.W. Purification and properties of two native, high-molecular-weight hydroxymethylglutaryl-CoA reductase phosphatases (1983), Biochim. Biophys. Acta, 751, 218-229.
Organisms: Rattus norvegicus
Natural substrates and products: [hydroxymethylglutaryl-CoA reductase (NADPH)] phosphate + H2O -> ?
Substrates and products: HMG-CoA reductase kinase phosphate + H2O -> HMG-CoA reductase kinase + phosphate; phosphorylase a phosphate + H2O -> phosphorylase a + phosphate; [hydroxymethylglutaryl-CoA reductase (NADPH)] phosphate + H2O -> [hydroxymethylglutaryl-CoA reductase (NADPH)] + phosphate
Inhibitors (-): diphosphate; fluoride
Localisation: cytosol
Source tissue: intestine; liver
Molecular weight: 120000 Da (cytosolic isoenzyme II, gel chromatography); 190000 Da (cytosolic isoenzyme I, gel chromatography)
Organic solvents: Acetone (after treatment with acetone a catalytic subunit of ~35000 Da is obtained, activity increased); Ethanol (after treatment with this solvent a catalytic subunit of 32000-35000 Da is obtained, activity increased)
Purification: liver

Feingold K.R.; Wiley M.H.; Moser A.H.; Lear S.R.; Siperstein M.D. Activation of HMG-CoA reductase by microsomal phosphatase (1983), J. Lipid Res., 24, 290-296.
Organisms: Rattus norvegicus
Natural substrates and products: [hydroxymethylglutaryl-CoA reductase (NADPH)] phosphate + H2O -> ?
Substrates and products: [hydroxymethylglutaryl-CoA reductase (NADPH)] phosphate + H2O -> [hydroxymethylglutaryl-CoA reductase (NADPH)] + phosphate
Inhibitors (-): fluoride; phosphate
Localisation: cytosol; microsome; rough endoplasmic reticulum; smooth endoplasmic reticulum
Source tissue: liver

Feingold K.R.; Wiley M.H.; Moser A.H.; Lear S.R.; Siperstein M.D. Inhibition of HMG-CoA reductase by its substrates (1982), Biochem. Biophys. Res. Commun., 107, 1376-1383.
Organisms: Rattus norvegicus
Natural substrates and products: [hydroxymethylglutaryl-CoA reductase (NADPH)] phosphate + H2O -> ?
Substrates and products: [hydroxymethylglutaryl-CoA reductase (NADPH)] phosphate + H2O -> [hydroxymethylglutaryl-CoA reductase (NADPH)] + phosphate
Inhibitors (-): hydroxymethylglutaryl-CoA (does not inhibit the reductase phosphatase itself but interacts with the reductase and prevents its activation); NADPH (does not inhibit the reductase phosphatase itself but interacts with the reductase and prevents its activation)
Localisation: microsome
Source tissue: liver

Gil G.; Hegardt F. Some properties of purified 3-hydroxy-3-methylglutaryl Coenzyme A reductase phosphatase from rat liver (1982), Arch. Biochem. Biophys., 214, 192-198.
Organisms: Rattus norvegicus
Natural substrates and products: [hydroxymethylglutaryl-CoA reductase (NADPH)] phosphate + H2O -> ?
Substrates and products: [hydroxymethylglutaryl-CoA reductase (NADPH)] phosphate + H2O -> [hydroxymethylglutaryl-CoA reductase (NADPH)] + phosphate
Inhibitors (-): citrate; CoA; EDTA (does not inhibit all reductase phosphatase isoenzymes); fluoride; hydroxymethylglutaryl-CoA (does not inhibit the reductase phosphatase itself but interacts with the reductase and prevents its activation); NADPH (does not inhibit the reductase phosphatase itself but interacts with the reductase and prevents its activation)
Localisation: cytosol; microsome
Source tissue: brain; fetus; liver
Purification: liver

Gil G.; Sitges M.; Hegardt F.G. Purification and properties of rat liver hydroxymethylglutaryl CoA reductase phosphatases (1981), Biochim. Biophys. Acta, 663, 211-221.
Organisms: Rattus norvegicus
Natural substrates and products: [hydroxymethylglutaryl-CoA reductase (NADPH)] phosphate + H2O -> ?
Substrates and products: [hydroxymethylglutaryl-CoA reductase (NADPH)] phosphate + H2O -> [hydroxymethylglutaryl-CoA reductase (NADPH)] + phosphate
Inhibitors (-): fluoride
KM: 0.0000065 mM for [hydroxymethylglutaryl-CoA reductase]-phosphate (for the cytosolic isoenzyme IIa); 0.000013 mM for [hydroxymethylglutaryl-CoA reductase]-phosphate (for the cytosolic isoenzyme Ia); 0.0000195 mM for [hydroxymethylglutaryl-CoA reductase]-phosphate (for the catalytic subunit of ca. 35000 Da)
Specific activity: 310-315 µmol/min/mg (no comments on grade of purification, native cytosolic isoenzyme Ia); 670-710 µmol/min/mg (no comments on grade of purification, native cytosolic isoenzyme IIa); 21480 µmol/min/mg (purification 4500fold, catalytic subunit of ~35000 Da after ethanol treatment)
Source tissue: liver
Molecular weight: 310000 Da (cytosolic isoenzyme IIa, gel chromatography); 480000 Da (cytosolic isoenzyme Ia, gel chromatography)
pH optimum: 6-6.5 (for cytosolic isoenzymes Ia and IIa); 6-6.5 (for the catalytic subunit of ~35000 Da retrieved after ethanol treatment)
Storage: -40°C, several months, no measurable loss of activity
Organic solvents: Ethanol (after treatment with this solvent a catalytic subunit of 32000-35000 Da is obtained, activity increased)
Purification: liver

Gil, G.; Sitges, M.; Bove, J.; Hegardt, G. Phosphorylation-dephosphorylation of rat liver 3-hydroxy 3-methylglutaryl coenzyme A reductase associated with changes in activity (1980), FEBS Lett., 110, 195-199.
Organisms: Rattus norvegicus
Natural substrates and products: [hydroxymethylglutaryl-CoA reductase (NADPH)] phosphate + H2O -> ?
Substrates and products: [hydroxymethylglutaryl-CoA reductase (NADPH)] phosphate + H2O -> [hydroxymethylglutaryl-CoA reductase (NADPH)] + phosphate
Inhibitors (-): fluoride
Source tissue: liver
pH optimum: 8.5 (for the catalytic subunit of 32000-35000 Da retrieved after ethanol treatment)
Storage: -40°C, several months, no measurable loss of activity
Organic solvents: Ethanol (after treatment with this solvent a catalytic subunit of 32000-35000 Da is obtained, activity increased)
Purification: liver